SynGO synapse annotation of orb2
Organism: Drosophila melanogaster
Type: Gene Ontology causal activity model
Rationale: orb2-GFP is detected both pre- and post-synaptically in the mushroom body calyx by immuno-EM using anti-GFP antibodies. In addition, the paper provides evidence of impaired long-term memory in Orb2 mutants, suggesting a role in synaptic plasticity (Fig. 3-4). Both conclusions are supported by Majumdar et al., Cell 2012, and the loss of long.term memory also in Keleman et al., Nat. Neurosci 2007. Note that the fruit fly has only two CPEB isoforms agains four in mammals. Orb2 could equally be the functional ortholog of CPEB2, CPEB3, or CPEB4 (or all three at the same time).. Experimental description: Adult flies; Canton S background.

Annotated activities:
1. activity of orb2 [electron microscopy, knockout: PMID 23083740]
   occurs in: postsynapse (part of brain) [PMID 23083740]

Gene products: orb2